Organism: Pseudomonas aeruginosa PAO1
Location: Cytoplasmic
General function: RNA metabolic process, regulation of transcription, DNA-templated
Specific function: helicase activity, DNA binding, hydrolase activity, acting on acid anhydrides, ATP binding

Gene Ontology:
Function: helicase activity; DNA binding; hydrolase activity, acting on acid anhydrides; ATP binding
Process: RNA metabolic process; regulation of transcription, DNA-templated

Protein: RNA helicase HepA (hepA, PA3308)